ZIKV induced host responses and alterations of host transcriptome
ZIKV infection effects changes in gene splicing, isoform composition and lncRNA expression in human neural progenitor cells. Benxia Hu, et al. Virol J. 2017;14:217. PMC5688814, Fig. 5

ZIKV induced host responses and alterations of host transcriptome. Several DE lncRNAs, ISOs and PCGs were enriched in cell cycle, apoptosis, immune response, transcription regulation, amino acid biosynthesis, mTOR signaling pathway and p53 signaling pathway. Meanwhile, many of genes undergone AS involved in neuron development, RNA processing and transport. Red and green arrows denote downregulation and upregulation, respectively. The rectangle and oval stand for GO terms and pathways, respectively
